Organism: Pisum sativum (Garden pea) (Lathyrus oleraceus)

Member: Protochlorophyllide reductase, chloroplastic, gene 3PCR, UniProt Q01289, EC 1.3.1.33
  chlorophyllide a + NADP(+) = protochlorophyllide a + NADPH + H(+) [RHEA:11132]
  Location: Plastid, chloroplast
  Function: Phototransformation of protochlorophyllide (Pchlide) to chlorophyllide (Chlide).
Member: Magnesium-chelatase subunit ChlD, chloroplastic, gene CHLD, UniProt O22437, EC 6.6.1.1
  protoporphyrin IX + Mg(2+) + ATP + H2O = Mg-protoporphyrin IX + ADP + phosphate + 3 H(+) [RHEA:13961]
  Location: Plastid, chloroplast
Member: Porphobilinogen deaminase, chloroplastic, gene HEMC, UniProt Q43082, EC 2.5.1.61
  4 porphobilinogen + H2O = hydroxymethylbilane + 4 NH4(+) [RHEA:13185]
  Cofactors: dipyrromethane
  Location: Plastid, chloroplast

Pathway: chlorophyll biosynthesis (porphyrin-containing compound metabolism) in Pisum sativum (Garden pea) (Lathyrus oleraceus).
